Target: TIMM50
Organism: Homo sapiens
Identifier: Q3ZCQ8
Protein name: Mitochondrial import inner membrane translocase subunit TIM50

Regulation collected from pathway and interaction resources:
- RAF1 (RAF proto-oncogene serine/threonine-protein kinase) acts on TIMM50 [HINT, HPRD, IntAct, Lit-BM-17, PhosphoPoint; PMID 12620389, 25852190, 37045861]
- ARAF (Serine/threonine-protein kinase A-Raf) acts on TIMM50 [HINT, Lit-BM-17, PhosphoPoint, SPIKE; PMID 12620389, 25852190]
- BRAF (Serine/threonine-protein kinase B-raf) acts on TIMM50 [PhosphoPoint, SPIKE; PMID 12620389]
- MAP3K3 (Mitogen-activated protein kinase kinase kinase 3) acts on TIMM50 [PhosphoPoint, SPIKE; PMID 14743216]
- RIPK1 (Receptor-interacting serine/threonine-protein kinase 1) acts on TIMM50 [PhosphoPoint, SPIKE; PMID 14743216]
- RIPK3 (Receptor-interacting serine/threonine-protein kinase 3) acts on TIMM50 [PhosphoPoint, SPIKE; PMID 14743216]
- CREB1 (Cyclic AMP-responsive element-binding protein 1) induces transcription of TIMM50 [ExTRI, NTNU.Curated; PMID 21621504]
- ETS1 (Protein C-ets-1) induces transcription of TIMM50 [ExTRI, NTNU.Curated, PAZAR, DoRothEA confidence D; PMID 21621504]
- TP53 (Cellular tumor antigen p53) induces transcription of TIMM50 [ExTRI, NTNU.Curated; PMID 21621504]
- Binding partners, no direction known: DNM1 [HPRD, SPIKE; PMID 16169070]; PAFAH1B2 [HPRD, SPIKE; PMID 16169070]; TIMM23 [HINT, HPRD; PMID 15044455, 23260140, 12437925]

Intercellular roles and location: intracellular, transmembrane, transmembrane predicted